A biosynthetic gene cluster
Organism: Aspergillus ustus 3.3904 (NCBI taxon 40382)
Biosynthetic class: NRPS, Type III
Locus: JOMC01000221, positions 126152-146621. Evidence linking the locus to the compound: Heterologous expression [doi:10.1021/acs.orglett.3c02234]
Annotation: completeness complete, quality high, entry pending.

Genes, in cluster order
HK57_00185 (KIA75356.1; 947 aa, - strand): hypothetical protein. predicted role: biosynthetic; domain order AMP-binding - PP-binding - Thioesterase
HK57_00186 (KIA75357.1; 285 aa, + strand): 6-phosphogluconate dehydrogenase. predicted role: biosynthetic, additional
HK57_00187 (KIA75358.1; 380 aa, - strand): hypothetical protein. predicted role: biosynthetic, additional
HK57_00188 (KIA75359.1; 649 aa, + strand): aminotransferase. predicted role: biosynthetic, additional
HK57_00189 (KIA75360.1; 457 aa, + strand): dimethylallyl tryptophan synthase. predicted role: biosynthetic; domains dmat
HK57_00190 (KIA75361.1; 546 aa, + strand): isoamyl alcohol oxidase. predicted role: biosynthetic, additional

References: doi:10.1021/acs.orglett.3c02234

This cluster makes uscandidusin A  (MIBiG BGC0003077).

Compounds
uscandidusin A : C30H32O7, 504.2148 Da; class Tyrosine-derived, Phenylpropanoid, Hemiterpenoid; SMILES OC1=CC2=C(C(C/C=C(C)/C)=C1O)OC3=C2C(OC)=CC(C4=CC=C(O)C(O)=C4C/C=C(C)/C)=C3OC; structure evidence: NMR [doi:10.1021/acs.orglett.3c02234]; Mass spectrometry [doi:10.1021/acs.orglett.3c02234]